SynGO synapse annotation of Afdn
GO-CAM causal activity model. Organism: Mus musculus.
Rationale: Figure 2c: Adult mouse hippocampal sections were singly stained with rabbit polyclonal anti-l-afadin, followed by immunoelectron microscopy with the silver-enhanced immunogold method. Afadin (AFDN) was detected on both the pre- and post-synaptic plasma membrane facing the synaptic cleft. "It is therefore likely that at puncta adherentia junctions of these synapses, nectin-1 and -3 form a hetero-trans-dimer that is associated with l-afadin on both sides of the junctions." Figure 4b: a similar localization was observed in developing mouse hippocampal sections on P4, P7, and P14.. Experimental description: Results, Figure 2 legend: "Adult mouse hippocampal sections were singly stained with the rabbit polyclonal anti-nectin-1, rabbit polyclonal anti-nectin-3, or rabbit polyclonal anti-l-afadin Ab," antibody: "A rabbit polyclonal anti-l-afadin Ab, which specifically recognizes l-afadin, but not s-afadin, was made as described by Mandai et al. (1997)." PMID:9334353

Annotated activities:
1. activity of Afdn [PMID 11827984]
   occurs in: presynaptic active zone membrane (part of hippocampal mossy fiber to CA3 synapse) [PMID 11827984]

Gene products: Afdn